Ketamine
organism not stated, Comparative Toxicogenomics Database, MeSH D007649

Interactions in context:
- Ketamine inhibits the reaction [[IFNG protein co-treated with TNF protein] inhibits the reaction [Isoproterenol results in increased abundance of Cyclic AMP]] (PMID 9806674)

Effects on cell and tissue processes:
- [Ketamine co-treated with Xylazine] inhibits the reaction [KNG1 protein results in increased vasodilation], in Mesenteric Arteries, Arterioles (PMID 16828118)
